HAP2 (SGD:S000003206)
GO-CAM causal activity model. Organism: Saccharomyces cerevisiae S288C.

Annotated activities:
- HAP2 acts in positive regulation of transcription by RNA polymerase II [PMID 2832951]
- HAP2 acts in regulation of cellular respiration [PMID 2182199]
Other statements:
- HAP2 (contributes to DNA-binding transcription activator activity, RNA polymerase II-specific) [PMID 2832951]
- HAP2 (contributes to RNA polymerase II cis-regulatory region sequence-specific DNA binding) [PMID 7828851]
- HAP2 (located in nucleus) [PMID 11914276]
- HAP2 (part of CCAAT-binding factor complex) [PMID 2832951]